Organism: Homo sapiens

Regulation collected from pathway and interaction resources:
1. HES1 (Transcription factor HES-1) inhibits [this complex] [SIGNOR; PMID 16682003]
2. KDM5A (Lysine-specific demethylase 5A) inhibits [this complex] [SIGNOR; PMID 20231316]
3. NRARP (Notch-regulated ankyrin repeat-containing protein) inhibits [this complex] [SIGNOR; PMID 11485984]

Intercellular roles and location: intracellular

Target: NOTCH1+RBPJ
Identifier: complex of P46531_Q06330